TRNA-queuosine biosynthesis in Prochlorococcus marinus (strain MIT 9303)

Class: tRNA modification

Member: S-adenosylmethionine:tRNA ribosyltransferase-isomerase, gene queA (P9303_21211), UniProt A2CBJ6, EC 2.4.99.17
  7-aminomethyl-7-carbaguanosine(34) in tRNA + S-adenosyl-L-methionine = epoxyqueuosine(34) in tRNA + adenine + L-methionine + 2 H(+) [RHEA:32155]
  Location: Cytoplasm
  Evidence for the pathway: by sequence model
Member: NADPH-dependent 7-cyano-7-deazaguanine reductase, gene queF (P9303_04701), UniProt A2C6W2, EC 1.7.1.13
  7-aminomethyl-7-carbaguanine + 2 NADP(+) = 7-cyano-7-carbaguanine + 2 NADPH + 3 H(+) [RHEA:13409]
  Location: Cytoplasm
  Function: Catalyzes the NADPH-dependent reduction of 7-cyano-7-deazaguanine (preQ0) to 7-aminomethyl-7-deazaguanine (preQ1).
  Evidence for the pathway: by sequence model
Member: Queuine tRNA-ribosyltransferase, gene tgt (P9303_24901), UniProt A2CCL1, EC 2.4.2.29
  7-aminomethyl-7-carbaguanine + guanosine(34) in tRNA = 7-aminomethyl-7-carbaguanosine(34) in tRNA + guanine [RHEA:24104]
  Cofactors: Zn(2+)
  Function: Catalyzes the base-exchange of a guanine (G) residue with the queuine precursor 7-aminomethyl-7-deazaguanine (PreQ1) at position 34 (anticodon wobble position) in tRNAs with GU(N) anticodons (tRNA-Asp, -Asn, -His and -Tyr). Catalysis occurs through a double-displacement mechanism. The nucleophile active site attacks the C1' of nucleotide 34 to detach the guanine base from the RNA, forming a covalent enzyme-RNA intermediate. The proton acceptor active site deprotonates the incoming PreQ1, allowing a nucleophilic attack on the C1' of the ribose to form the product. After dissociation, two additional enzymatic reactions on the tRNA convert PreQ1 to queuine (Q), resulting in the hypermodified nucleoside queuosine (7-(((4,5-cis-dihydroxy-2-cyclopenten-1-yl)amino)methyl)-7-deazaguanosine).
  Evidence for the pathway: by sequence model
